Immunoregulatory Functions of mTOR Inhibition
Immunoregulatory Functions of mTOR Inhibition. Angus W. Thomson, et al. Nat Rev Immunol. ;9(5):324-337. PMC2847476, F3

a | In conventional T cells, mTOR integrates the TCR and CD28 signals that are necessary to pass two checkpoints of T-cell activation. The transition from G0 to G1 phase of the cell cycle (checkpoint 1) requires activation of NFAT, MAPKs and NF-κB. The activity of NF-κB is controlled by the PI3K–AKT–mTOR pathway. mTOR works as part of the complexes TORC1 and TORC2, of which the former is susceptible to inhibition by rapamycin. The coordinated activity of NFAT, AP1 and NF-κB regulates multiple genes involved in cell-cycle progression and the expression of IL-2 and its high-affinity receptor. IL-2R signals through the PI3K–AKT-mediated activation of mTOR complexed with survivin and aurora B, which regulates G1- to S-phase progression (checkpoint 2). In addition, mTOR activity is involved in rapamycin-sensitive down-regulation of the transcription factor Kruppel-like factor 2 (KLF2), which controls expression of lymphoid tissue-homing molecules to ensure that activated T cells can exit the lymph nodes. b | The ability of TReg cells to proliferate when stimulated in the presence of rapamycin seems to be connected to two effects. First, TReg cells do not down-regulate phosphatase and tensin homologue (PTEN) expression after TCR engagement, which impedes the activation of the rapamycin-susceptible PI3K–AKT–mTOR pathway. Second, FOXP3 drives expression of phosphatidylinositol mannoside (PIM)2, reinforced by IL-2- and TCR-mediated activation of signal transducer and activator of transcription (STAT)5, which compensates for AKT inactivity and promotes cell-cycle progression.

Possible Homo sapiens genes, matched automatically to the figure's text: TRG, CD28, CCR7, PTEN, KLF2, PIM2, FOXP3
